Reactions and enzymes of one metabolic pathway
1. chorismate = isochorismate
   enzyme: isochorismate synthase (EC 5.4.4.2) [Escherichia coli K-12 entC, menF; Arabidopsis thaliana ICS1, ICS2; Bacillus subtilis subsp. subtilis str. 168 dhbC, menF]
   note: natural substrates
   ids: KEGG R01717; MetaCyc ISOCHORSYN-RXN; SABIO-RK 1829; BRENDA BR44348
2. isochorismate + 2-oxoglutarate = 5-enolpyruvoyl-6-hydroxy-2-succinyl-cyclohex-3-ene-1-carboxylate + CO2
   enzyme: 2-succinyl-5-enolpyruvyl-6-hydroxy-3-cyclohexene-1-carboxylic-acid synthase (EC 2.2.1.9) [Escherichia coli K-12 menD; Arabidopsis thaliana PHYLLO; Bacillus subtilis subsp. subtilis str. 168 menD]
   note: natural substrates
   ids: KEGG R08165; MetaCyc 2.5.1.64-RXN; SABIO-RK 12389; BRENDA BR48908
3. 5-enolpyruvoyl-6-hydroxy-2-succinylcyclohex-3-ene-1-carboxylate = (1R,6R)-6-hydroxy-2-succinylcyclohexa-2,4-diene-1-carboxylate + pyruvate
   enzyme: 2-succinyl-6-hydroxy-2,4-cyclohexadiene-1-carboxylate synthase (EC 4.2.99.20) [Escherichia coli K-12 menH; Arabidopsis thaliana PHYLLO; Bacillus subtilis subsp. subtilis str. 168 menH]
   note: SHCHC synthase; natural substrates
   ids: KEGG R08166; MetaCyc RXN-9310; SABIO-RK 16158; BRENDA BR48915
4. a demethylmenaquinol + S-adenosyl-L-methionine = a menaquinol + S-adenosyl-L-homocysteine
   enzyme: demethylmenaquinone methyltransferase (EC 2.1.1.163) [Escherichia coli K-12 ubiE; Bacillus subtilis subsp. subtilis str. 168 menG]
   note: natural substrates
   ids: BRENDA BR49116
5. an all-trans-polyprenyl diphosphate + 1,4-dihydroxy-2-naphthoate = a demethylmenaquinol + diphosphate + CO2
   enzyme: 1,4-dihydroxy-2-naphthoate polyprenyltransferase (EC 2.5.1.74) [Escherichia coli K-12 menA; Bacillus subtilis subsp. subtilis str. 168 menA]
   note: natural substrates
   ids: BRENDA BR49120
6. (1R,6R)-6-hydroxy-2-succinylcyclohexa-2,4-diene-1-carboxylate = 2-succinylbenzoate + H2O
   enzyme: o-succinylbenzoate synthase (EC 4.2.1.113) [Escherichia coli K-12 menC; Arabidopsis thaliana PHYLLO; Bacillus subtilis subsp. subtilis str. 168 menC]
   note: natural substrates
   ids: KEGG R04031; MetaCyc O-SUCCINYLBENZOATE-COA-SYN-RXN; SABIO-RK 3766; BRENDA BR48469,BS368326
7. ATP + 2-succinylbenzoate + CoA = AMP + diphosphate + 4-(2-carboxyphenyl)-4-oxobutanoyl-CoA
   enzyme: O-succinylbenzoate-CoA ligase (EC 6.2.1.26) [Escherichia coli K-12 menE; Arabidopsis thaliana AAE14; Bacillus subtilis subsp. subtilis str. 168 menE]
   note: natural substrates
   ids: KEGG R04030; MetaCyc O-SUCCINYLBENZOATE-COA-LIG-RXN; BRENDA BR48386,BS363640
8. 4-(2-carboxyphenyl)-4-oxobutanoyl-CoA = 1,4-dihydroxy-2-naphthoyl-CoA + H2O
   enzyme: 1,4-dihydroxy-2-naphthoyl-CoA synthase (EC 4.1.3.36) [Escherichia coli K-12 menB; Arabidopsis thaliana MENB; Bacillus subtilis subsp. subtilis str. 168 menB]
   note: 1,4-dihydroxy-2-naphthoyl-CoA synthase; natural substrates
   ids: KEGG R07263; MetaCyc NAPHTHOATE-SYN-RXN; BRENDA BR11624,BS416184
9. 1,4-dihydroxy-2-naphthoyl-CoA + H2O = 1,4-dihydroxy-2-naphthoate + CoA
   enzyme: 1,4-dihydroxy-2-naphthoyl-CoA hydrolase (EC 3.1.2.28) [Escherichia coli K-12 menI]
   note: natural substrates
   ids: KEGG R07262; MetaCyc RXN-9311; BRENDA BR49261
Gene names in square brackets are Swiss-Prot proteins with that EC number.

Pathway: vitamin K metabolism (BRENDA pathway; reactions matched in BKMS-react)